Lipopolysaccharide biosynthesis in Rhizobium leguminosarum bv. trifolii (strain WSM2304)

Class: Bacterial outer membrane biogenesis

Member: 3-deoxy-manno-octulosonate cytidylyltransferase, gene kdsB (Rleg2_4084), UniProt B5ZWP0, EC 2.7.7.38
  3-deoxy-alpha-D-manno-oct-2-ulosonate + CTP = CMP-3-deoxy-beta-D-manno-octulosonate + diphosphate [RHEA:23448]
  Location: Cytoplasm
  Function: Activates KDO (a required 8-carbon sugar) for incorporation into bacterial lipopolysaccharide in Gram-negative bacteria.
  Evidence for the pathway: by sequence model
